# Renal
Organism: Homo sapiens
Source: UniProt tissue, tissue

Members (9):
ACACA, ADAMTSL3, BAGE, DERPC, PDGFD, PDZK1, SULF1, TMEM97, XRRA1